MNXR134815: FACOAL140(ISO)

Reaction: diphosphate (MNXM11) + fa1coa (MNXM5743) + AMP (MNXM728294) = fa1 (MNXM3990) + ATP (MNXM3) + CoA (MNXM727276)
Not balanced or not checked.
Compounds:
- diphosphate (MNXM11; chebi:33019), HO7P2, charge -3, SMILES [H]OP(=O)([O-])OP(=O)([O-])[O-]
- fa1coa (MNXM5743; seedM:cpd11435)
- AMP (MNXM728294; chebi:456215), C10H12N5O7P, charge -2, SMILES NC1=NC=NC2=C1N=CN2[C@@H]1O[C@H](COP(=O)([O-])[O-])[C@@H](O)[C@H]1O
- fa1 (MNXM3990; seedM:cpd11430)
- ATP (MNXM3; chebi:30616), C10H12N5O13P3, charge -4, SMILES NC1=NC=NC2=C1N=CN2[C@@H]1O[C@H](COP(=O)([O-])OP(=O)([O-])OP(=O)([O-])[O-])[C@@H](O)[C@H]1O
- CoA (MNXM727276; chebi:57287), C21H32N7O16P3S, charge -4, SMILES CC(C)(COP(=O)([O-])OP(=O)([O-])OC[C@H]1O[C@@H](N2C=NC3=C2N=CN=C3N)[C@H](O)[C@@H]1OP(=O)([O-])[O-])[C@@H](O)C(=O)NCCC(=O)NCCS
EC numbers: 6.2.1.3 (long-chain-fatty-acid--CoA ligase)

The same reaction in each source database:
- ModelSEED rxn05247 (FACOAL140(ISO); fatty-acid--CoA ligase (Iso-C14:0)): ATP + CoA + fa1 = PPi + AMP + fa1coa
